MNXR194588: reaction in the MetaNetX namespace

Reaction: nonanoyl-AMP (MNXM1128548) + diphosphate (MNXM11) = nonanoate (MNXM12480) + H(+) (MNXM1) + ATP (MNXM3)
Mass and charge balanced.
Compounds:
- nonanoyl-AMP (MNXM1128548; chebi:166985), C19H29N5O8P, charge -1, SMILES CCCCCCCCC(=O)OP(=O)([O-])OC[C@H]1O[C@@H](N2C=NC3=C2N=CN=C3N)[C@H](O)[C@@H]1O
- diphosphate (MNXM11; chebi:33019), HO7P2, charge -3, SMILES [H]OP(=O)([O-])OP(=O)([O-])[O-]
- nonanoate (MNXM12480; chebi:32361), C9H17O2, charge -1, SMILES CCCCCCCCC(=O)[O-]
- H(+) (MNXM1; mnx:PROTON), H, charge 1, SMILES [H+]
- ATP (MNXM3; chebi:30616), C10H12N5O13P3, charge -4, SMILES NC1=NC=NC2=C1N=CN2[C@@H]1O[C@H](COP(=O)([O-])OP(=O)([O-])OP(=O)([O-])[O-])[C@@H](O)[C@H]1O

The same reaction in each source database:
- Rhea 66264: nonanoate + ATP + H(+) = nonanoyl-AMP + diphosphate
